A KEGG ortholog group

Functional classification
  KEGG Orthology (KO) > Brite Hierarchies > Protein families: signaling and cellular processes > Transporters
  Transporters > Other transporters > Accessory factors involved in transport

Name of this ortholog: proline-rich transmembrane protein 1
KEGG ortholog K23896
Symbol: PRRT1

Genes in model organisms
  Homo sapiens (human): PRRT1
  Mus musculus (house mouse): Prrt1
  Rattus norvegicus (rat): Prrt1
  Danio rerio (zebrafish): prrt1

Cross-references
  TC: 8.A.58.2.2 8.A.58.2.4 8.A.58.2.14

References
  Sallman Almen M et al. The dispanins: a novel gene family of ancient origin that contains 14 human members. PLoS One 7:e31961 (2012) doi:10.1371/journal.pone.0031961
